perfluorooctanoic acid (part 2 of 9)
Rattus norvegicus, Comparative Toxicogenomics Database, MeSH C023036

- [Zeranol co-treated with perfluorooctanoic acid] results in decreased expression of ARHGAP42 mRNA (PMID 35163327)
- [Zeranol co-treated with perfluorooctanoic acid] results in decreased expression of ARHGAP44 mRNA (PMID 35163327)
- [Zeranol co-treated with perfluorooctanoic acid] results in decreased expression of ARHGEF19 mRNA (PMID 35163327)
- [Zeranol co-treated with perfluorooctanoic acid] results in increased expression of ARHGEF2 mRNA (PMID 35163327)
- [Zeranol co-treated with perfluorooctanoic acid] results in decreased expression of ARHGEF26 mRNA (PMID 35163327)
- [Zeranol co-treated with perfluorooctanoic acid] results in decreased expression of ARHGEF4 mRNA (PMID 35163327)
- [Zeranol co-treated with perfluorooctanoic acid] results in decreased expression of ARHGEF5 mRNA (PMID 35163327)
- [Zeranol co-treated with perfluorooctanoic acid] results in increased expression of ARID5A mRNA (PMID 35163327)
- [Zeranol co-treated with perfluorooctanoic acid] results in decreased expression of ARL4A mRNA (PMID 35163327)
- [Zeranol co-treated with perfluorooctanoic acid] results in decreased expression of ARNT2 mRNA (PMID 35163327)
- [Zeranol co-treated with perfluorooctanoic acid] results in decreased expression of ARNTL mRNA (PMID 35163327)
- [Zeranol co-treated with perfluorooctanoic acid] results in decreased expression of ARPP21 mRNA (PMID 35163327)
- [Zeranol co-treated with perfluorooctanoic acid] results in decreased expression of ART1 mRNA (PMID 35163327)
- [Zeranol co-treated with perfluorooctanoic acid] results in increased expression of ART3 mRNA (PMID 35163327)
- [Zeranol co-treated with perfluorooctanoic acid] results in decreased expression of ART5 mRNA (PMID 35163327)
- [Zeranol co-treated with perfluorooctanoic acid] results in decreased expression of ARX mRNA (PMID 35163327)
- [Zeranol co-treated with perfluorooctanoic acid] results in increased expression of ASAH2 mRNA (PMID 35163327)
- [Zeranol co-treated with perfluorooctanoic acid] results in decreased expression of ASB10 mRNA (PMID 35163327)
- [Zeranol co-treated with perfluorooctanoic acid] results in decreased expression of ASB11 mRNA (PMID 35163327)
- [Zeranol co-treated with perfluorooctanoic acid] results in decreased expression of ASB12 mRNA (PMID 35163327)
- [Zeranol co-treated with perfluorooctanoic acid] results in decreased expression of ASB14 mRNA (PMID 35163327)
- [Zeranol co-treated with perfluorooctanoic acid] results in decreased expression of ASB15 mRNA (PMID 35163327)
- [Zeranol co-treated with perfluorooctanoic acid] results in decreased expression of ASB16 mRNA (PMID 35163327)
- [Zeranol co-treated with perfluorooctanoic acid] results in decreased expression of ASB18 mRNA (PMID 35163327)
- [Zeranol co-treated with perfluorooctanoic acid] results in decreased expression of ASB2 mRNA (PMID 35163327)
- [Zeranol co-treated with perfluorooctanoic acid] results in decreased expression of ASB5 mRNA (PMID 35163327)
- [Zeranol co-treated with perfluorooctanoic acid] affects the expression of ASCL2 mRNA (PMID 35163327)
- [Zeranol co-treated with perfluorooctanoic acid] results in increased expression of ASPA mRNA (PMID 35163327)
- [Zeranol co-treated with perfluorooctanoic acid] results in decreased expression of ASPH mRNA (PMID 35163327)
- [Zeranol co-treated with perfluorooctanoic acid] results in decreased expression of ASPN mRNA (PMID 35163327)
- [Zeranol co-treated with perfluorooctanoic acid] results in increased expression of ASRGL1 mRNA (PMID 35163327)
- [Zeranol co-treated with perfluorooctanoic acid] affects the expression of ASS1 mRNA (PMID 35163327)
- [Zeranol co-treated with perfluorooctanoic acid] results in decreased expression of ASXL3 mRNA (PMID 35163327)
- [Zeranol co-treated with perfluorooctanoic acid] results in increased expression of ATAT1 mRNA (PMID 35163327)
- [Zeranol co-treated with perfluorooctanoic acid] results in decreased expression of ATP13A4 mRNA (PMID 35163327)
- [Zeranol co-treated with perfluorooctanoic acid] results in decreased expression of ATP13A5 mRNA (PMID 35163327)
- [Zeranol co-treated with perfluorooctanoic acid] results in decreased expression of ATP1B2 mRNA (PMID 35163327)
- [Zeranol co-treated with perfluorooctanoic acid] results in decreased expression of ATP1B4 mRNA (PMID 35163327)
- [Zeranol co-treated with perfluorooctanoic acid] results in decreased expression of ATP2B2 mRNA (PMID 35163327)
- [Zeranol co-treated with perfluorooctanoic acid] results in decreased expression of ATP2B3 mRNA (PMID 35163327)
- [Zeranol co-treated with perfluorooctanoic acid] results in decreased expression of ATP5F1E mRNA (PMID 35163327)
- [Zeranol co-treated with perfluorooctanoic acid] results in decreased expression of ATP5MC1 mRNA (PMID 35163327)
- [Zeranol co-treated with perfluorooctanoic acid] results in decreased expression of ATP5MG mRNA (PMID 35163327)
- [Zeranol co-treated with perfluorooctanoic acid] results in increased expression of ATP5MG mRNA (PMID 35163327)
- [Zeranol co-treated with perfluorooctanoic acid] results in decreased expression of ATP6V1B1 mRNA (PMID 35163327)
- [Zeranol co-treated with perfluorooctanoic acid] results in decreased expression of AUTS2 mRNA (PMID 35163327)
- [Zeranol co-treated with perfluorooctanoic acid] results in increased expression of AVPR1A mRNA (PMID 35163327)
- [Zeranol co-treated with perfluorooctanoic acid] results in increased expression of AZIN2 mRNA (PMID 35163327)
- [Zeranol co-treated with perfluorooctanoic acid] results in decreased expression of B4GALNT4 mRNA (PMID 35163327)
- [Zeranol co-treated with perfluorooctanoic acid] results in decreased expression of B4GALT1 mRNA (PMID 35163327)
- [Zeranol co-treated with perfluorooctanoic acid] results in increased expression of B4GAT1 mRNA (PMID 35163327)
- [Zeranol co-treated with perfluorooctanoic acid] results in decreased expression of BAIAP2L1 mRNA (PMID 35163327)
- [Zeranol co-treated with perfluorooctanoic acid] results in increased expression of BASP1 mRNA (PMID 35163327)
- [Zeranol co-treated with perfluorooctanoic acid] results in decreased expression of BATF mRNA (PMID 35163327)
- [Zeranol co-treated with perfluorooctanoic acid] results in increased expression of BATF mRNA (PMID 35163327)
- [Zeranol co-treated with perfluorooctanoic acid] results in increased expression of BCL9L mRNA (PMID 35163327)
- [Zeranol co-treated with perfluorooctanoic acid] results in decreased expression of BCO2 mRNA (PMID 35163327)
- [Zeranol co-treated with perfluorooctanoic acid] results in decreased expression of BEGAIN mRNA (PMID 35163327)
- [Zeranol co-treated with perfluorooctanoic acid] results in decreased expression of BEND5 mRNA (PMID 35163327)
- [Zeranol co-treated with perfluorooctanoic acid] results in decreased expression of BET1 mRNA (PMID 35163327)
- [Zeranol co-treated with perfluorooctanoic acid] results in decreased expression of BEX3 mRNA (PMID 35163327)
- [Zeranol co-treated with perfluorooctanoic acid] results in increased expression of BHLHE41 mRNA (PMID 35163327)
- [Zeranol co-treated with perfluorooctanoic acid] results in decreased expression of BICDL1 mRNA (PMID 35163327)
- [Zeranol co-treated with perfluorooctanoic acid] results in increased expression of BICDL1 mRNA (PMID 35163327)
- [Zeranol co-treated with perfluorooctanoic acid] results in decreased expression of BID mRNA (PMID 35163327)
- [Zeranol co-treated with perfluorooctanoic acid] results in decreased expression of BIN1 mRNA (PMID 35163327)
- [Zeranol co-treated with perfluorooctanoic acid] results in increased expression of BLVRA mRNA (PMID 35163327)
- [Zeranol co-treated with perfluorooctanoic acid] results in increased expression of BLVRB mRNA (PMID 35163327)
- [Zeranol co-treated with perfluorooctanoic acid] results in increased expression of BMP4 mRNA (PMID 35163327)
- [Zeranol co-treated with perfluorooctanoic acid] results in increased expression of BMP5 mRNA (PMID 35163327)
- [Zeranol co-treated with perfluorooctanoic acid] results in increased expression of BMP6 mRNA (PMID 35163327)
- [Zeranol co-treated with perfluorooctanoic acid] results in increased expression of BNIP3 mRNA (PMID 35163327)
- [Zeranol co-treated with perfluorooctanoic acid] results in decreased expression of BOC mRNA (PMID 35163327)
- [Zeranol co-treated with perfluorooctanoic acid] results in increased expression of BPHL mRNA (PMID 35163327)
- [Zeranol co-treated with perfluorooctanoic acid] results in decreased expression of BRICD5 mRNA (PMID 35163327)
- [Zeranol co-treated with perfluorooctanoic acid] results in increased expression of BRINP2 mRNA (PMID 35163327)
- [Zeranol co-treated with perfluorooctanoic acid] results in increased expression of BST1 mRNA (PMID 35163327)
- [Zeranol co-treated with perfluorooctanoic acid] results in decreased expression of BST2 mRNA (PMID 35163327)
- [Zeranol co-treated with perfluorooctanoic acid] results in increased expression of BTBD11 mRNA (PMID 35163327)
- [Zeranol co-treated with perfluorooctanoic acid] results in increased expression of BTNL8 mRNA (PMID 35163327)
- [Zeranol co-treated with perfluorooctanoic acid] results in decreased expression of BUB1 mRNA (PMID 35163327)
- [Zeranol co-treated with perfluorooctanoic acid] results in increased expression of C1QTNF1 mRNA (PMID 35163327)
- [Zeranol co-treated with perfluorooctanoic acid] results in increased expression of C1QTNF2 mRNA (PMID 35163327)
- [Zeranol co-treated with perfluorooctanoic acid] results in decreased expression of C1QTNF3 mRNA (PMID 35163327)
- [Zeranol co-treated with perfluorooctanoic acid] results in increased expression of C1QTNF6 mRNA (PMID 35163327)
- [Zeranol co-treated with perfluorooctanoic acid] results in increased expression of C2 mRNA (PMID 35163327)
- [Zeranol co-treated with perfluorooctanoic acid] results in increased expression of C3 mRNA (PMID 35163327)
- [Zeranol co-treated with perfluorooctanoic acid] results in increased expression of C4A mRNA (PMID 35163327)
- [Zeranol co-treated with perfluorooctanoic acid] results in increased expression of C4B mRNA (PMID 35163327)
- [Zeranol co-treated with perfluorooctanoic acid] results in increased expression of C6 mRNA (PMID 35163327)
- [Zeranol co-treated with perfluorooctanoic acid] results in decreased expression of C8H11ORF65 mRNA (PMID 35163327)
- [Zeranol co-treated with perfluorooctanoic acid] results in decreased expression of C8H11ORF87 mRNA (PMID 35163327)
- [Zeranol co-treated with perfluorooctanoic acid] results in decreased expression of C8H3ORF18 mRNA (PMID 35163327)
- [Zeranol co-treated with perfluorooctanoic acid] results in decreased expression of CABCOCO1 mRNA (PMID 35163327)
- [Zeranol co-treated with perfluorooctanoic acid] results in increased expression of CABCOCO1 mRNA (PMID 35163327)
- [Zeranol co-treated with perfluorooctanoic acid] results in decreased expression of CACNA1D mRNA (PMID 35163327)
- [Zeranol co-treated with perfluorooctanoic acid] results in decreased expression of CACNA1E mRNA (PMID 35163327)
- [Zeranol co-treated with perfluorooctanoic acid] results in decreased expression of CACNA1S mRNA (PMID 35163327)
- [Zeranol co-treated with perfluorooctanoic acid] results in decreased expression of CACNA2D1 mRNA (PMID 35163327)
- [Zeranol co-treated with perfluorooctanoic acid] results in decreased expression of CACNB1 mRNA (PMID 35163327)
- [Zeranol co-treated with perfluorooctanoic acid] results in decreased expression of CACNG1 mRNA (PMID 35163327)
- [Zeranol co-treated with perfluorooctanoic acid] results in decreased expression of CACNG6 mRNA (PMID 35163327)
- [Zeranol co-treated with perfluorooctanoic acid] results in increased expression of CADM3 mRNA (PMID 35163327)
- [Zeranol co-treated with perfluorooctanoic acid] results in increased expression of CADM4 mRNA (PMID 35163327)
- [Zeranol co-treated with perfluorooctanoic acid] results in decreased expression of CADPS mRNA (PMID 35163327)
- [Zeranol co-treated with perfluorooctanoic acid] results in decreased expression of CALHM4 mRNA (PMID 35163327)
- [Zeranol co-treated with perfluorooctanoic acid] results in increased expression of CALML4 mRNA (PMID 35163327)
- [Zeranol co-treated with perfluorooctanoic acid] results in decreased expression of CAMK2A mRNA (PMID 35163327)
- [Zeranol co-treated with perfluorooctanoic acid] results in decreased expression of CAMK2B mRNA (PMID 35163327)
- [Zeranol co-treated with perfluorooctanoic acid] affects the expression of CAMK4 mRNA (PMID 35163327)
- [Zeranol co-treated with perfluorooctanoic acid] affects the expression of CAMKK1 mRNA (PMID 35163327)
- [Zeranol co-treated with perfluorooctanoic acid] results in decreased expression of CAND2 mRNA (PMID 35163327)
- [Zeranol co-treated with perfluorooctanoic acid] results in decreased expression of CAP2 mRNA (PMID 35163327)
- [Zeranol co-treated with perfluorooctanoic acid] results in decreased expression of CAPN3 mRNA (PMID 35163327)
- [Zeranol co-treated with perfluorooctanoic acid] results in decreased expression of CAPN6 mRNA (PMID 35163327)
- [Zeranol co-treated with perfluorooctanoic acid] results in decreased expression of CAPN8 mRNA (PMID 35163327)
- [Zeranol co-treated with perfluorooctanoic acid] results in decreased expression of CAPSL mRNA (PMID 35163327)
- [Zeranol co-treated with perfluorooctanoic acid] results in decreased expression of CAR11 mRNA (PMID 35163327)
- [Zeranol co-treated with perfluorooctanoic acid] results in decreased expression of CAR14 mRNA (PMID 35163327)
- [Zeranol co-treated with perfluorooctanoic acid] results in increased expression of CAR5B mRNA (PMID 35163327)
- [Zeranol co-treated with perfluorooctanoic acid] affects the expression of CAR8 mRNA (PMID 35163327)
- [Zeranol co-treated with perfluorooctanoic acid] results in decreased expression of CARNMT1 mRNA (PMID 35163327)
- [Zeranol co-treated with perfluorooctanoic acid] results in decreased expression of CARNS1 mRNA (PMID 35163327)
- [Zeranol co-treated with perfluorooctanoic acid] results in decreased expression of CASC4 mRNA (PMID 35163327)
- [Zeranol co-treated with perfluorooctanoic acid] results in decreased expression of CASP14 mRNA (PMID 35163327)
- [Zeranol co-treated with perfluorooctanoic acid] results in decreased expression of CASP6 mRNA (PMID 35163327)
- [Zeranol co-treated with perfluorooctanoic acid] results in decreased expression of CASQ1 mRNA (PMID 35163327)
- [Zeranol co-treated with perfluorooctanoic acid] results in decreased expression of CASZ1 mRNA (PMID 35163327)
- [Zeranol co-treated with perfluorooctanoic acid] results in decreased expression of CATSPERZ mRNA (PMID 35163327)
- [Zeranol co-treated with perfluorooctanoic acid] results in increased expression of CAV1 mRNA (PMID 35163327)
- [Zeranol co-treated with perfluorooctanoic acid] results in increased expression of CAV2 mRNA (PMID 35163327)
- [Zeranol co-treated with perfluorooctanoic acid] results in decreased expression of CAV3 mRNA (PMID 35163327)
- [Zeranol co-treated with perfluorooctanoic acid] results in increased expression of CAVIN1 mRNA (PMID 35163327)
- [Zeranol co-treated with perfluorooctanoic acid] results in increased expression of CAVIN3 mRNA (PMID 35163327)
- [Zeranol co-treated with perfluorooctanoic acid] results in decreased expression of CAVIN4 mRNA (PMID 35163327)
- [Zeranol co-treated with perfluorooctanoic acid] results in decreased expression of CBARP mRNA (PMID 35163327)
- [Zeranol co-treated with perfluorooctanoic acid] results in increased expression of CBLN1 mRNA (PMID 35163327)
- [Zeranol co-treated with perfluorooctanoic acid] results in decreased expression of CBLN2 mRNA (PMID 35163327)
- [Zeranol co-treated with perfluorooctanoic acid] results in increased expression of CBR1 mRNA (PMID 35163327)
- [Zeranol co-treated with perfluorooctanoic acid] results in increased expression of CBR3 mRNA (PMID 35163327)
- [Zeranol co-treated with perfluorooctanoic acid] results in decreased expression of CBS mRNA (PMID 35163327)
- [Zeranol co-treated with perfluorooctanoic acid] results in increased expression of CBX4 mRNA (PMID 35163327)
- [Zeranol co-treated with perfluorooctanoic acid] results in increased expression of CBY3 mRNA (PMID 35163327)
- [Zeranol co-treated with perfluorooctanoic acid] results in decreased expression of CCDC106 mRNA (PMID 35163327)
- [Zeranol co-treated with perfluorooctanoic acid] results in decreased expression of CCDC136 mRNA (PMID 35163327)
- [Zeranol co-treated with perfluorooctanoic acid] results in increased expression of CCDC152 mRNA (PMID 35163327)
- [Zeranol co-treated with perfluorooctanoic acid] results in decreased expression of CCDC40 mRNA (PMID 35163327)
- [Zeranol co-treated with perfluorooctanoic acid] results in decreased expression of CCDC57 mRNA (PMID 35163327)
- [Zeranol co-treated with perfluorooctanoic acid] results in decreased expression of CCDC65 mRNA (PMID 35163327)
- [Zeranol co-treated with perfluorooctanoic acid] results in decreased expression of CCDC92 mRNA (PMID 35163327)
- [Zeranol co-treated with perfluorooctanoic acid] results in increased expression of CCL12 mRNA (PMID 35163327)
- [Zeranol co-treated with perfluorooctanoic acid] results in increased expression of CCL7 mRNA (PMID 35163327)
- [Zeranol co-treated with perfluorooctanoic acid] results in decreased expression of CCNB1 mRNA (PMID 35163327)
- [Zeranol co-treated with perfluorooctanoic acid] results in decreased expression of CCNG1 mRNA (PMID 35163327)
- [Zeranol co-treated with perfluorooctanoic acid] results in increased expression of CD14 mRNA (PMID 35163327)
- [Zeranol co-treated with perfluorooctanoic acid] results in decreased expression of CD177 mRNA (PMID 35163327)
- [Zeranol co-treated with perfluorooctanoic acid] results in increased expression of CD2 mRNA (PMID 35163327)
- [Zeranol co-treated with perfluorooctanoic acid] results in increased expression of CD248 mRNA (PMID 35163327)
- [Zeranol co-treated with perfluorooctanoic acid] results in increased expression of CD27 mRNA (PMID 35163327)
- [Zeranol co-treated with perfluorooctanoic acid] results in increased expression of CD300C2 mRNA (PMID 35163327)
- [Zeranol co-treated with perfluorooctanoic acid] results in increased expression of CD302 mRNA (PMID 35163327)
- [Zeranol co-treated with perfluorooctanoic acid] affects the expression of CD320 mRNA (PMID 35163327)
- [Zeranol co-treated with perfluorooctanoic acid] results in decreased expression of CD34 mRNA (PMID 35163327)
- [Zeranol co-treated with perfluorooctanoic acid] results in increased expression of CD34 mRNA (PMID 35163327)
- [Zeranol co-treated with perfluorooctanoic acid] results in increased expression of CD38 mRNA (PMID 35163327)
- [Zeranol co-treated with perfluorooctanoic acid] results in increased expression of CD3E mRNA (PMID 35163327)
- [Zeranol co-treated with perfluorooctanoic acid] results in increased expression of CD40 mRNA (PMID 35163327)
- [Zeranol co-treated with perfluorooctanoic acid] results in increased expression of CD59 mRNA (PMID 35163327)
- [Zeranol co-treated with perfluorooctanoic acid] results in increased expression of CD84 mRNA (PMID 35163327)
- [Zeranol co-treated with perfluorooctanoic acid] results in increased expression of CD8A protein (PMID 35163327)
- [Zeranol co-treated with perfluorooctanoic acid] results in increased expression of CD99 mRNA (PMID 35163327)
- [Zeranol co-treated with perfluorooctanoic acid] results in decreased expression of CDC42BPG mRNA (PMID 35163327)
- [Zeranol co-treated with perfluorooctanoic acid] results in increased expression of CDC42EP2 mRNA (PMID 35163327)
- [Zeranol co-treated with perfluorooctanoic acid] results in decreased expression of CDH11 mRNA (PMID 35163327)
- [Zeranol co-treated with perfluorooctanoic acid] results in decreased expression of CDH15 mRNA (PMID 35163327)
- [Zeranol co-treated with perfluorooctanoic acid] results in decreased expression of CDH17 mRNA (PMID 35163327)
- [Zeranol co-treated with perfluorooctanoic acid] results in decreased expression of CDH24 mRNA (PMID 35163327)
- [Zeranol co-treated with perfluorooctanoic acid] results in increased expression of CDH7 mRNA (PMID 35163327)
- [Zeranol co-treated with perfluorooctanoic acid] results in increased expression of CDH9 mRNA (PMID 35163327)
- [Zeranol co-treated with perfluorooctanoic acid] results in decreased expression of CDKL5 mRNA (PMID 35163327)
- [Zeranol co-treated with perfluorooctanoic acid] results in decreased expression of CDKN1A mRNA (PMID 35163327)
- [Zeranol co-treated with perfluorooctanoic acid] results in decreased expression of CDKN1C mRNA (PMID 35163327)
- [Zeranol co-treated with perfluorooctanoic acid] results in increased expression of CDKN2C mRNA (PMID 35163327)
- [Zeranol co-treated with perfluorooctanoic acid] results in decreased expression of CDNF mRNA (PMID 35163327)
- [Zeranol co-treated with perfluorooctanoic acid] results in increased expression of CDON mRNA (PMID 35163327)
- [Zeranol co-treated with perfluorooctanoic acid] results in increased expression of CDR2 mRNA (PMID 35163327)
- [Zeranol co-treated with perfluorooctanoic acid] results in decreased expression of CEACAM18 mRNA (PMID 35163327)
- [Zeranol co-treated with perfluorooctanoic acid] results in increased expression of CEBPA mRNA (PMID 35163327)
- [Zeranol co-treated with perfluorooctanoic acid] results in decreased expression of CEBPD mRNA (PMID 35163327)
- [Zeranol co-treated with perfluorooctanoic acid] results in decreased expression of CELA3B mRNA (PMID 35163327)
- [Zeranol co-treated with perfluorooctanoic acid] results in decreased expression of CELF5 mRNA (PMID 35163327)
- [Zeranol co-treated with perfluorooctanoic acid] results in decreased expression of CELSR2 mRNA (PMID 35163327)
- [Zeranol co-treated with perfluorooctanoic acid] results in decreased expression of CEMIP mRNA (PMID 35163327)
- [Zeranol co-treated with perfluorooctanoic acid] results in decreased expression of CEP170B mRNA (PMID 35163327)
- [Zeranol co-treated with perfluorooctanoic acid] results in decreased expression of CEP43 mRNA (PMID 35163327)
- [Zeranol co-treated with perfluorooctanoic acid] results in decreased expression of CEP70 mRNA (PMID 35163327)
- [Zeranol co-treated with perfluorooctanoic acid] results in decreased expression of CEP95 mRNA (PMID 35163327)
- [Zeranol co-treated with perfluorooctanoic acid] results in increased expression of CERCAM mRNA (PMID 35163327)
- [Zeranol co-treated with perfluorooctanoic acid] results in decreased expression of CES1A mRNA (PMID 35163327)
- [Zeranol co-treated with perfluorooctanoic acid] results in increased expression of CES1D mRNA (PMID 35163327)
- [Zeranol co-treated with perfluorooctanoic acid] results in increased expression of CES2G mRNA (PMID 35163327)
- [Zeranol co-treated with perfluorooctanoic acid] results in increased expression of CES4A mRNA (PMID 35163327)
- [Zeranol co-treated with perfluorooctanoic acid] results in increased expression of CETN4 mRNA (PMID 35163327)
- [Zeranol co-treated with perfluorooctanoic acid] results in increased expression of CFAP100 mRNA (PMID 35163327)
- [Zeranol co-treated with perfluorooctanoic acid] results in increased expression of CFI mRNA (PMID 35163327)
- [Zeranol co-treated with perfluorooctanoic acid] results in decreased expression of CFL2 mRNA (PMID 35163327)
- [Zeranol co-treated with perfluorooctanoic acid] results in increased expression of CGREF1 mRNA (PMID 35163327)
- [Zeranol co-treated with perfluorooctanoic acid] results in decreased expression of CHD7 mRNA (PMID 35163327)
- [Zeranol co-treated with perfluorooctanoic acid] results in increased expression of CHI3L1 mRNA (PMID 35163327)
- [Zeranol co-treated with perfluorooctanoic acid] results in increased expression of CHMP4BL1 mRNA (PMID 35163327)
- [Zeranol co-treated with perfluorooctanoic acid] results in increased expression of CHPT1 mRNA (PMID 35163327)
- [Zeranol co-treated with perfluorooctanoic acid] results in decreased expression of CHRAC1 mRNA (PMID 35163327)
- [Zeranol co-treated with perfluorooctanoic acid] results in increased expression of CHRDL1 mRNA (PMID 35163327)
- [Zeranol co-treated with perfluorooctanoic acid] results in decreased expression of CHRM4 mRNA (PMID 35163327)
- [Zeranol co-treated with perfluorooctanoic acid] results in decreased expression of CHRNB1 mRNA (PMID 35163327)
- [Zeranol co-treated with perfluorooctanoic acid] results in decreased expression of CHST1 mRNA (PMID 35163327)
- [Zeranol co-treated with perfluorooctanoic acid] results in decreased expression of CHST2 mRNA (PMID 35163327)
- [Zeranol co-treated with perfluorooctanoic acid] results in increased expression of CHST3 mRNA (PMID 35163327)
- [Zeranol co-treated with perfluorooctanoic acid] results in increased expression of CIDEA mRNA (PMID 35163327)
- [Zeranol co-treated with perfluorooctanoic acid] results in increased expression of CIDEC mRNA (PMID 35163327)
- [Zeranol co-treated with perfluorooctanoic acid] results in decreased expression of CILP mRNA (PMID 35163327)
- [Zeranol co-treated with perfluorooctanoic acid] results in decreased expression of CISD1 mRNA (PMID 35163327)
- [Zeranol co-treated with perfluorooctanoic acid] results in decreased expression of CITED1 mRNA (PMID 35163327)
- [Zeranol co-treated with perfluorooctanoic acid] results in increased expression of CIZ1 mRNA (PMID 35163327)
- [Zeranol co-treated with perfluorooctanoic acid] results in decreased expression of CKM mRNA (PMID 35163327)
- [Zeranol co-treated with perfluorooctanoic acid] results in decreased expression of CKMT1 mRNA (PMID 35163327)
- [Zeranol co-treated with perfluorooctanoic acid] results in decreased expression of CKMT2 mRNA (PMID 35163327)
- [Zeranol co-treated with perfluorooctanoic acid] results in decreased expression of CLCN1 mRNA (PMID 35163327)
- [Zeranol co-treated with perfluorooctanoic acid] results in decreased expression of CLDN1 mRNA (PMID 35163327)
- [Zeranol co-treated with perfluorooctanoic acid] results in increased expression of CLDN22 mRNA (PMID 35163327)
- [Zeranol co-treated with perfluorooctanoic acid] results in decreased expression of CLDN23 mRNA (PMID 35163327)
- [Zeranol co-treated with perfluorooctanoic acid] results in increased expression of CLDN24 mRNA (PMID 35163327)
- [Zeranol co-treated with perfluorooctanoic acid] results in decreased expression of CLDN9 mRNA (PMID 35163327)
- [Zeranol co-treated with perfluorooctanoic acid] results in decreased expression of CLEC18A mRNA (PMID 35163327)
- [Zeranol co-treated with perfluorooctanoic acid] results in increased expression of CLEC2L mRNA (PMID 35163327)
- [Zeranol co-treated with perfluorooctanoic acid] results in increased expression of CLEC3B mRNA (PMID 35163327)
- [Zeranol co-treated with perfluorooctanoic acid] results in increased expression of CLIC2 mRNA (PMID 35163327)
- [Zeranol co-treated with perfluorooctanoic acid] results in increased expression of CLIC5 mRNA (PMID 35163327)
- [Zeranol co-treated with perfluorooctanoic acid] results in increased expression of CMPK2 mRNA (PMID 35163327)
- [Zeranol co-treated with perfluorooctanoic acid] results in decreased expression of CMTM6 mRNA (PMID 35163327)
- [Zeranol co-treated with perfluorooctanoic acid] results in decreased expression of CMYA5 mRNA (PMID 35163327)
- [Zeranol co-treated with perfluorooctanoic acid] results in increased expression of CNDP2 mRNA (PMID 35163327)
- [Zeranol co-treated with perfluorooctanoic acid] results in decreased expression of CNFN mRNA (PMID 35163327)
- [Zeranol co-treated with perfluorooctanoic acid] results in increased expression of CNMD mRNA (PMID 35163327)
- [Zeranol co-treated with perfluorooctanoic acid] results in decreased expression of CNN1 mRNA (PMID 35163327)
- [Zeranol co-treated with perfluorooctanoic acid] results in increased expression of CNP mRNA (PMID 35163327)
